Reaction: H2O + GATE16-GST <-> GATE16 + GST (SABIO-RK)

Homo sapiens: Cysteine endopeptidases (EC 3.4.22), GABARAPL2 (P60520), ATG4C (Q96DT6). Source: Kinetics comparisons of mammalian Atg4 homologues indicate selective preferences toward diverse Atg8 substrates (PMID 21177865).
  - H2O + GATE16-GST => GATE16 + GST; tissue HEK-293A cell; recombinant; pH 7.2, 37 °C; concentration(GATE16-GST) 0 to 2e-05 M, kcat/Km(GATE16-GST) 20.3 M^-1 s^-1, Km(GATE16-GST) 1.24e-05 ± 1.3e-06 M
Homo sapiens: Cysteine endopeptidases (EC 3.4.22), GABARAPL2 (P60520), ATG4B (Q9Y4P1). Source: Kinetics comparisons of mammalian Atg4 homologues indicate selective preferences toward diverse Atg8 substrates (PMID 21177865).
  - GATE16-GST + H2O => GST + GATE16; tissue HEK-293A cell
Homo sapiens: Cysteine endopeptidases (EC 3.4.22), ATG4D (Q86TL0), GABARAPL2 (P60520). Source: Kinetics comparisons of mammalian Atg4 homologues indicate selective preferences toward diverse Atg8 substrates (PMID 21177865).
  - H2O + GATE16-GST => GST + GATE16; tissue HEK-293A cell; recombinant; pH 7.2, 37 °C; kcat/Km(GATE16-GST) 32.8 M^-1 s^-1, concentration(GATE16-GST) 0 to 2e-05 M, Km(GATE16-GST) 7.2e-06 ± 3.6e-06 M
Homo sapiens: Cysteine endopeptidases (EC 3.4.22), ATG4A (Q8WYN0), GABARAPL2 (P60520). Source: Kinetics comparisons of mammalian Atg4 homologues indicate selective preferences toward diverse Atg8 substrates (PMID 21177865).
  - H2O + GATE16-GST => GATE16 + GST; tissue HEK-293A cell; recombinant; pH 7.2, 37 °C; Km(GATE16-GST) 1.57e-05 ± 4.6e-06 M, concentration(GATE16-GST) 0 to 2e-05 M, kcat/Km(GATE16-GST) 1.28e+04 M^-1 s^-1
Homo sapiens: Cysteine endopeptidases (EC 3.4.22), ATG4B (Q9Y4P1), GABARAPL2 (P60520). Source: Kinetics comparisons of mammalian Atg4 homologues indicate selective preferences toward diverse Atg8 substrates (PMID 21177865).
  - H2O + GATE16-GST => GATE16 + GST; tissue HEK-293A cell; recombinant; pH 7.2, 37 °C; Km(GATE16-GST) 6.1e-06 ± 7e-07 M, kcat/Km(GATE16-GST) 1.07e+05 M^-1 s^-1, concentration(GATE16-GST) 0 to 2e-05 M
  - GATE16-GST + H2O => GATE16 + GST; tissue HEK-293A cell